MNXR168445: reaction in the MetaNetX namespace

Reaction: 2-oxoglutarate + 3-methylhexadecanoyl-CoA + O2 = CO2 + succinate + 2-hydroxy-3-methylhexadecanoyl-CoA
Mass and charge balanced.

The same reaction in each source database:
- Rhea 44000: 3-methylhexadecanoyl-CoA + 2-oxoglutarate + O2 = 2-hydroxy-3-methylhexadecanoyl-CoA + succinate + CO2
